Text mining of the figure suggests these Homo sapiens genes: AIR, CAT, AMN

Caption: A. Origin of nucleotide metabolism ∼3.8 Gy ago; ndFF = 0). B. Emergence of the nucleotide interconversion (INT), catabolism and salvage (CAT) and biosynthetic (BIO) pathways ∼3.5 Gy ago (ndFF = 0.061–0.073). C. Fully connected INT, BIO and CAT pathways ∼3 Gy ago (ndFF = 0.187). Pathways mediated by prebiotic chemistries that are plausible and most parsimonious are depicted in red and enable the growth of the emergent protein enzyme-mediated pathways of purine metabolism by structural and functional innovation and piecemeal recruitment (recruited FFs are indicated with numbers). Unknown candidate or withering prebiotic pathways are indicated with dashed lines. We note that primordial reactions of the BIO pathway (top of metabolic diagram) in B could have been non-operational in the absence of suitable prebiotic chemistries until later in evolution. FF structures associated with individual enzymatic activities (described in EC nomenclature) are painted according to their age, in a scale of node distance (ndFF) that ranges from 0 (the oldest enzymes; ∼3.8 Gy ago) to 0.2 (∼3.0 Gy ago).
Paper: Structural Phylogenomics Reveals Gradual Evolutionary Replacement of Abiotic Chemistries by Protein Enzymes in Purine Metabolism. Kelsey Caetano-Anollés, et al. PLoS One. 2013;8(3):e59300. PMC3596326, Figure 4
Pathway figure: Structural Phylogenomics Reveals Gradual Evolutionary Replacement of Abiotic Chemistries by Protein Enzymes in Purine Metabolism
